00550 - Peptidoglycan biosynthesis in Parageobacillus thermoglucosidasius
Subsystem of Parageobacillus thermoglucosidasius NCIMB 11955 genome-scale model (BioModels BIOMD0000001084), a genome-scale metabolic model of Parageobacillus thermoglucosidasius. It holds 13 reactions and 16 genes.

1. Phosphoenolpyruvate:UDP-N-acetyl-D-glucosamine 1-carboxyvinyl-transferase (UAGCVT), EC 2.5.1.7
   UDP-N-acetyl-D-glucosamine + Phosphoenolpyruvate → H+ + Orthophosphate + UDP-N-acetyl-3-(1-carboxyvinyl)-D-glucosamine  (cytosol)
   Genes: RTMO03965 or RTMO00218

2. UDP-N-acetylmuramate:NADP+ oxidoreductase (UACCGOR), EC 1.3.1.98
   NADH + H+ + UDP-N-acetyl-3-(1-carboxyvinyl)-D-glucosamine → NAD+ + UDP-N-acetylmuramate  (cytosol)
   Genes: RTMO03928 or RTMO04093

3. UDP-N-acetylmuramate:L-alanine ligase (ADP-forming) (UAMAS), EC 6.3.2.8
   ATP + L-Alanine + UDP-N-acetylmuramate → UDP-N-acetylmuramoyl-L-alanine + H+ + ADP + Orthophosphate  (cytosol)
   Genes: RTMO02393

4. UDP-N-acetylmuramoyl-L-alanine:D-glutamate ligase(ADP-forming) (UAMAGS), EC 6.3.2.9
   D-Glutamate + ATP + UDP-N-acetylmuramoyl-L-alanine → UDP-N-acetylmuramoyl-L-alanyl-D-glutamate + H+ + ADP + Orthophosphate  (cytosol)
   Genes: RTMO04095

5. UDP-N-acetylmuramoyl-L-alanyl-D-glutamate:meso-2,6-diaminoheptanedioate ligase (ADP-forming) (UAAGDS), EC 6.3.2.13
   ATP + meso-2,6-Diaminoheptanedioate + UDP-N-acetylmuramoyl-L-alanyl-D-glutamate → UDP-N-acetylmuramoyl-L-alanyl-D-gamma-glutamyl-meso-2,6- + H+ + ADP + Orthophosphate  (cytosol)
   Genes: RTMO04100

6. UDP-N-acetylmuramoyl-L-alanyl-D-glutamyl-meso-2,6-diaminoheptanedioate:D-alanyl-D-alanine ligase(ADP-forming) (UGMDDS), EC 6.3.2.10
   UDP-N-acetylmuramoyl-L-alanyl-D-gamma-glutamyl-meso-2,6- + ATP + D-Alanyl-D-alanine → UDP-N-acetylmuramoyl-L-alanyl-D-glutamyl-6-carboxy-L-lysyl-D-alanyl- + H+ + ADP + Orthophosphate  (cytosol)
   Genes: RTMO00344

7. UDP-N-acetylmuramoyl-L-alanyl-gamma-D-glutamyl-meso-2,6-diaminopimeloyl-D-alanyl-D-alanine:undecaprenyl-phosphate phospho-N-acetylmuramoyl-pentapeptide-transferase (PAPPT3), EC 2.7.8.13
   di-trans,poly-cis-Undecaprenyl phosphate + UDP-N-acetylmuramoyl-L-alanyl-D-glutamyl-6-carboxy-L-lysyl-D-alanyl- → Undecaprenyl-diphospho-N-acetylmuramoyl-L-alanyl-D-glutamyl-meso- + H+ + UMP  (cytosol)
   Genes: RTMO04098

8. UDP-N-acetyl-D-glucosamine:undecaprenyl-diphospho-N-acetylmuramoyl-L-alanyl-gamma-D-glutamyl-meso-2,6-diaminopimeloyl-D-alanyl-D-alanine 4-beta-N-acetylglucosaminlytransferase (UAGPT3), EC 2.4.1.227
   Undecaprenyl-diphospho-N-acetylmuramoyl-L-alanyl-D-glutamyl-meso- + UDP-N-acetyl-D-glucosamine ⇌ Undecaprenyl-diphospho-N-acetylmuramoyl-(N-acetylglucosamine)-L- + UDP  (cytosol)
   Genes: RTMO00339

9. UDP-N-acetylmuramate:NADP+ oxidoreductase (UAPGR), EC 1.3.1.98
   NADPH + H+ + UDP-N-acetyl-3-(1-carboxyvinyl)-D-glucosamine → UDP-N-acetylmuramate + NADP+  (cytosol)
   Genes: RTMO03928 or RTMO04093

10. D-alanine:D-alanine ligase (ADP-forming) (ALAALAr), EC 6.3.2.4
   2 D-Alanine + ATP → D-Alanyl-D-alanine + H+ + ADP + Orthophosphate  (cytosol)
   Genes: RTMO00343

11. [poly-N-acetyl-D-glucosaminyl-(1->4)-(N-acetyl-D-muramoylpentapeptide)]-diphosphoundecaprenol:[N-acetyl-D-glucosaminyl-(1->4)-N-acetyl-D-muramoylpentapeptide]-diphosphoundecaprenol polysaccharidetransferase (UAAAGGLAAT), EC 2.4.1.129
   Undecaprenyl-diphospho-N-acetylmuramoyl-(N-acetylglucosamine)-L- + H+ → [GlcNAc-(1->4)-Mur2Ac(oyl-L-Ala-gamma-D-Glu-L-Lys-D-Ala-D-Ala)]n+1-diphosphoundecaprenol + Undecaprenyldiphosphate  (cytosol)
   Genes: RTMO02406 or RTMO04247

12. undecaprenyl-diphosphate phosphohydrolase (DTPCUDCPPPH), EC 3.6.1.27
   H2O + Undecaprenyldiphosphate → di-trans,poly-cis-Undecaprenyl phosphate + Orthophosphate  (cytosol)
   Genes: RTMO04924 or RTMO00303

13. (2E,6E)-farnesyl-diphosphate:isopentenyl-diphosphate cistransferase (adding 8 isopentenyl units) (FRDPPT), EC 2.5.1.31
   8 Isopentenyl + trans,trans-Farnesyl → 8 Pyrophosphate + 8 H+ + Undecaprenyldiphosphate  (cytosol)
   Genes: RTMO04553

Genes: RTMO03965, RTMO00218, RTMO00343, RTMO04095, RTMO04100, RTMO03928, RTMO04093, RTMO02393, RTMO00344, RTMO00339, RTMO04924, RTMO00303, RTMO04098, RTMO02406, RTMO04247, RTMO04553